MNXR193800: reaction in the MetaNetX namespace

Reaction: PMF (MNXM01) [side 1] + alpha-L-Rha-(1->2)-alpha-L-Rha-(1->3)-beta-L-Rha-(1->4)-alpha-D-GlcNAc-PP-Und (MNXM1132842) [side 2] = PMF (MNXM01) [side 2] + alpha-L-Rha-(1->2)-alpha-L-Rha-(1->3)-beta-L-Rha-(1->4)-alpha-D-GlcNAc-PP-Und (MNXM1132842) [side 1]
Mass and charge balanced. Transport between compartments.
Compounds:
- PMF (MNXM01; mnx:PMF), H, charge 1, SMILES [H+]
- alpha-L-Rha-(1->2)-alpha-L-Rha-(1->3)-beta-L-Rha-(1->4)-alpha-D-GlcNAc-PP-Und (MNXM1132842; metacycM:CPD-24290), C81H133NO24P2, charge -2, SMILES CC(=O)N[C@H]1[C@@H](OP(=O)([O-])OP(=O)([O-])OC/C=C(/C)CC/C=C(/C)CC/C=C(/C)CC/C=C(/C)CC/C=C(/C)CC/C=C(/C)CC/C=C(/C)CC/C=C(/C)CC/C=C(\C)CC/C=C(\C)CCC=C(C)C)O[C@H](CO)[C@@H](O[C@H]2O[C@@H](C)[C@H](O)[C@@H](O[C@@H]3O[C@@H](C)[C@H](O)[C@@H](O)[C@H]3O[C@@H]3O[C@@H](C)[C@H](O)[C@@H](O)[C@H]3O)[C@H]2O)[C@@H]1O
EC numbers: 7.5.99.a

The same reaction in each source database:
- MetaCyc RXN-22293: alpha-L-Rha-(1->2)-alpha-L-Rha-(1->3)-beta-L-Rha-(1->4)-alpha-D-GlcNAc-PP-Und [inside] + H+ [outside] => alpha-L-Rha-(1->2)-alpha-L-Rha-(1->3)-beta-L-Rha-(1->4)-alpha-D-GlcNAc-PP-Und [outside] + H+ [inside]
